Pathway: myo-inositol degradation into acetyl-CoA
Organism: Halalkalibacterium halodurans (strain ATCC BAA-125 / DSM 18197 / FERM 7344 / JCM 9153 / C-125) (Bacillus halodurans)

Class: Polyol metabolism

Member: Inosose isomerase, gene iolI (BH2315), UniProt Q9KAH2, EC 5.3.99.11
  scyllo-inosose = scyllo-inosine [RHEA:25776]
  Cofactors: a divalent metal cation

Sub-pathway: acetyl-CoA from myo-inositol
Step 1 of 7: Inositol 2-dehydrogenase/D-chiro-inositol 3-dehydrogenase, gene iolG (BH2316), UniProt Q9KAH1, EC 1.1.1.18, 1.1.1.369
  myo-inositol + NAD(+) = scyllo-inosose + NADH + H(+) [RHEA:16949]
  1D-chiro-inositol + NAD(+) = scyllo-inosine + NADH + H(+) [RHEA:25832]
  Function: Involved in the oxidation of myo-inositol (MI) and D-chiro-inositol (DCI) to 2-keto-myo-inositol (2KMI or 2-inosose) and 1-keto-D-chiro-inositol (1KDCI), respectively.
  Evidence for the pathway: by sequence model
Step 2 of 7: Inosose dehydratase, gene iolE (BH2317), UniProt Q9KAH0, EC 4.2.1.44
  scyllo-inosose = 3D-3,5/4-trihydroxycyclohexane-1,2-dione + H2O [RHEA:14065]
  Cofactors: glutathione, Co(2+), Mn(2+)
  Evidence for the pathway: by sequence model
Step 3 of 7: 3D-(3,5/4)-trihydroxycyclohexane-1,2-dione hydrolase, gene iolD (BH2318), UniProt Q9KAG9, EC 3.7.1.22
  3D-3,5/4-trihydroxycyclohexane-1,2-dione + H2O = 5-deoxy-D-glucuronate + H(+) [RHEA:25836]
  Cofactors: Mg(2+), thiamine diphosphate
  Function: Involved in the cleavage of the C1-C2 bond of 3D-(3,5/4)-trihydroxycyclohexane-1,2-dione (THcHDO) to yield 5-deoxy-glucuronate (5DG).
  Evidence for the pathway: by sequence model
Step 4 of 7: 5-deoxy-glucuronate isomerase, gene iolB (BH2320), UniProt Q9KAG7, EC 5.3.1.30
  5-deoxy-D-glucuronate = 5-dehydro-2-deoxy-D-gluconate [RHEA:25840]
  Function: Involved in the isomerization of 5-deoxy-glucuronate (5DG) to 5-dehydro-2-deoxy-D-gluconate (DKG or 2-deoxy-5-keto-D-gluconate).
  Evidence for the pathway: by sequence model
Step 5 of 7: 5-dehydro-2-deoxygluconokinase, gene iolC (BH2319), UniProt Q9KAG8, EC 2.7.1.92
  5-dehydro-2-deoxy-D-gluconate + ATP = 6-phospho-5-dehydro-2-deoxy-D-gluconate + ADP + H(+) [RHEA:13497]
  Function: Catalyzes the phosphorylation of 5-dehydro-2-deoxy-D-gluconate (2-deoxy-5-keto-D-gluconate or DKG) to 6-phospho-5-dehydro-2-deoxy-D-gluconate (DKGP).
  Evidence for the pathway: by sequence model
Step 6 of 7: 6-phospho-5-dehydro-2-deoxy-D-gluconate aldolase, gene iolJ (BH2314), UniProt Q9KAH3, EC 4.1.2.29
  6-phospho-5-dehydro-2-deoxy-D-gluconate = 3-oxopropanoate + dihydroxyacetone phosphate [RHEA:13177]
  Cofactors: Zn(2+)
  Function: Produces dihydroxyacetone phosphate (DHAP or glycerone phosphate) and malonic semialdehyde (MSA or 3-oxopropanoate) from 6-phospho-5-dehydro-2-deoxy-D-gluconate (DKGP).
Step 7 of 7: Malonate-semialdehyde dehydrogenase, gene iolA (BH2312), UniProt Q9KAH5, EC 1.2.1.27
  3-oxopropanoate + NAD(+) + CoA + H2O => hydrogencarbonate + acetyl-CoA + NADH + H(+) [RHEA:76615]
  2-methyl-3-oxopropanoate + NAD(+) + CoA + H2O => propanoyl-CoA + hydrogencarbonate + NADH + H(+) [RHEA:20804]
  Evidence for the pathway: by sequence model
